Pathway figure: Theoretical model of how PRDX floodgate signalling may transduce exercise-induced H2O2 signals in skeletal muscle
Paper: An unexplored role for Peroxiredoxin in exercise-induced redox signalling?. Alex J. Wadley, et al. Redox Biol. 2016 Aug;8:51-58. PMC4712319, F1

Caption: A theoretical model of how PRDX floodgate signalling may transduce exercise-induced H2O2 signals in skeletal muscle. NADPH oxidase translocation and subsequent H2O2 production may generate ‘hotspots’ of H2O2 that facilitate the oxidation of thiol-containing signalling proteins (e.g. a phosphatase), alongside the simultaneous inactivation of the PRDX thiolate. There is evidence that H2O2-mediated over oxidation as well as post-translational modifications such as acetylation, phosphorylation (serine and threonine), glutathionylation, s-nitrosylation and tyrosine nitration of non-catalytic PRDX amino acids can prevent nucleophilic attack of the PRDX thiolate on H2O2. In this context, the formation of stable PRDX dimers may facilitate extracellular redox-signalling. Notes: Thicker arrows represent the dominant pathway during floodgate signalling; flat ended arrows indicate inhibition of the PRDX thiolate; dashed circle represents a ‘hot spot’ of hydrogen peroxide. S–S is a disulphide bond within the oxidised PRDX dimer. Abbreviations: SOD: superoxide dismutase; : superoxide; H2O2: hydrogen peroxide; PRDX: peroxiredoxin; H2O: water; –SOH: sulfenic acid: S−: thiolate.
